HDAC4
Type: protein
Organism: Homo sapiens
Identifier: P56524
Protein name: Histone deacetylase 4

Curated causal relations that act on it:
- BCORL1 (BCL-6 corepressor-like protein 1) up-regulates the activity of HDAC4 by binding.
  Evidence (PMID 17379597; Homo sapiens, HeLa cell): BCoR-L1 interacts with Class II HDACs, HDAC4, HDAC5, and HDAC7, suggesting that they are involved in its function as transcriptional corepressor.
- RELA (Transcription factor p65) up-regulates HDAC4 by binding.
  Evidence (PMID 15988006; Homo sapiens): P65 and histone deacetylases 4 cooperate to inhibit the ability of mef2 factors to induce the klf2 promoter
- PPP2CA (Serine/threonine-protein phosphatase 2A catalytic subunit alpha isoform) up-regulates HDAC4 by dephosphorylation at Ser298 (ACSSAPGsGPSSPNN).
  Evidence (PMID 18045992; Homo sapiens): Different signal-regulated serine/threonine kinases phosphorylate class ii histone deacetylases (hdacs) to promote nuclear export, cytosolic accumulation, and activation of gene transcriptionhere we show that hdac4 forms a complex with the pp2a holoenzyme c alpha, a alpha, b/pr55 alpha. In vitro and in vivo binding studies demonstrate that the n-terminus of hdac4 interacts with the catalytic subunit of pp2a. Hdac4 is dephosphorylated by pp2a
- CAMK2D (Calcium/calmodulin-dependent protein kinase type II subunit delta) up-regulates HDAC4 by phosphorylation at Ser210 (YGKTQHSsLDQSSPP).
  Evidence (PMID 17179159; Homo sapiens): These results demonstrate that camkiideltab preferentially targets hdac4, and this involves serine 210overexpression of camkiideltab in primary neonatal cardiomyocytes increases the activity of the mef2 transcription factor and completely rescues hdac4-mediated repression of mef2
- PKA (protein family: PRKACA, PRKACG, PRKACB) up-regulates the activity of HDAC4 by phosphorylation at Ser584 (EPGQRQPsEQELLFR).
  Evidence (PMID 30661366; in vitro): In vitro kinase assays have established that Ser584 and Ser265/266 are phosphorylated by protein kinase A (PKA). Overexpression of site-specific HDAC4 mutants (S584A, S265/266A) in HEK 293T cells, followed by HDAC activity assays, revealed the mutants to be less active than the wild-type protein.
- GATA1 (Erythroid transcription factor) up-regulates the activity of HDAC4 by relocalization.
  Evidence (PMID 25726523; Homo sapiens, breast cancer cell): GATA1 is a new substrate of p21-activated kinase 5 (PAK5), which is phosphorylated on serine 161 and 187 (S161 and S187). GATA1 recruits HDAC3/4 to E-cadherin promoter, which is reduced by GATA1 S161A S187A mutant. These data indicate that phosphorylated GATA1 recruits more HDAC3/4 to promote transcriptional repression of E-cadherin, leading to the EMT of breast cancer cells.
- 6-(1,3-dioxo-2-benzo[de]isoquinolinyl)-N-hydroxyhexanamide (chemical) down-regulates the activity of HDAC4 by chemical inhibition.
  Evidence (PMID 20139990; in vitro): Collaboratively, we synthesized and assembled a panel of structurally-diverse small-molecule HDACi 1, 2, 7-20 that comprise most of the relevant literature-reported tool compounds and pharmaceutically developed clinical candidates (Supplementary Fig 3). We next conducted a high-throughput, precise profiling of HDACi potency against all Class I and II enzymes, in a miniaturized dose-ranging format (Supplementary Table 1).
- CUDC-101 (chemical) down-regulates the activity of HDAC4 by chemical inhibition.
  Evidence (PMID 20143778; in vitro): By incorporating histone deacetylase (HDAC) inhibitory functionality into the pharmacophore of the epidermal growth factor receptor (EGFR) and human epidermal growth factor receptor 2 (HER2) inhibitors, we synthesized a novel series of compounds with potent, multiacting HDAC, EGFR, and HER2 inhibition and identified 7-(4-(3-ethynylphenylamino)-7-methoxyquinazolin-6-yloxy)-N-hydroxyheptanamide 8 (CUDC-101) as a drug candidate, which is now in clinical development. 8 displays potent in vitro inhibitory activity against HDAC, EGFR, and HER2 with an IC(50) of 4.4, 2.4, and 15.7 nM, respectively.
- N-[4-[(hydroxyamino)-oxomethyl]phenyl]carbamic acid [6-(diethylaminomethyl)-2-naphthalenyl]methyl ester (chemical) down-regulates the activity of HDAC4 by chemical inhibition.
  Evidence (PMID 20139990; in vitro): Collaboratively, we synthesized and assembled a panel of structurally-diverse small-molecule HDACi 1, 2, 7-20 that comprise most of the relevant literature-reported tool compounds and pharmaceutically developed clinical candidates (Supplementary Fig 3). We next conducted a high-throughput, precise profiling of HDACi potency against all Class I and II enzymes, in a miniaturized dose-ranging format (Supplementary Table 1).
  Evidence (PMID 17868033; in vitro): Our findings suggest that hydroxamic acid-derived compounds such as TSA, NVP-LAQ824, panobinostat, ITF2357, vorinostat and belinostat act as potent pan-HDAC isoform inhibitors. A notable observation was the similarity between belinostat and vorinostat in the biochemical isoform assays; both compounds exhibit similar EC50 values in all but the HDAC8 assay.
- N-hydroxy-3-[4-[[2-hydroxyethyl-[2-(1H-indol-3-yl)ethyl]amino]methyl]phenyl]-2-propenamide (chemical) down-regulates the activity of HDAC4 by chemical inhibition.
  Evidence (PMID 20139990; in vitro): Collaboratively, we synthesized and assembled a panel of structurally-diverse small-molecule HDACi 1, 2, 7-20 that comprise most of the relevant literature-reported tool compounds and pharmaceutically developed clinical candidates (Supplementary Fig 3). We next conducted a high-throughput, precise profiling of HDACi potency against all Class I and II enzymes, in a miniaturized dose-ranging format (Supplementary Table 1).
  Evidence (PMID 17868033; in vitro): Our findings suggest that hydroxamic acid-derived compounds such as TSA, NVP-LAQ824, panobinostat, ITF2357, vorinostat and belinostat act as potent pan-HDAC isoform inhibitors. A notable observation was the similarity between belinostat and vorinostat in the biochemical isoform assays; both compounds exhibit similar EC50 values in all but the HDAC8 assay.
- belinostat (chemical) down-regulates the activity of HDAC4 by chemical inhibition.
  Evidence (PMID 17868033; in vitro): Our findings suggest that hydroxamic acid-derived compounds such as TSA, NVP-LAQ824, panobinostat, ITF2357, vorinostat and belinostat act as potent pan-HDAC isoform inhibitors. A notable observation was the similarity between belinostat and vorinostat in the biochemical isoform assays; both compounds exhibit similar EC50 values in all but the HDAC8 assay.
  Evidence (PMID 20139990; in vitro): Collaboratively, we synthesized and assembled a panel of structurally-diverse small-molecule HDACi 1, 2, 7-20 that comprise most of the relevant literature-reported tool compounds and pharmaceutically developed clinical candidates (Supplementary Fig 3). We next conducted a high-throughput, precise profiling of HDACi potency against all Class I and II enzymes, in a miniaturized dose-ranging format (Supplementary Table 1).
- panobinostat (chemical) down-regulates the activity of HDAC4 by chemical inhibition.
  Evidence (PMID 17868033; in vitro): Our findings suggest that hydroxamic acid-derived compounds such as TSA, NVP-LAQ824, panobinostat, ITF2357, vorinostat and belinostat act as potent pan-HDAC isoform inhibitors. A notable observation was the similarity between belinostat and vorinostat in the biochemical isoform assays; both compounds exhibit similar EC50 values in all but the HDAC8 assay.
- romidepsin (chemical) down-regulates the activity of HDAC4 by chemical inhibition.
  Evidence (PMID 20139990; in vitro): Collaboratively, we synthesized and assembled a panel of structurally-diverse small-molecule HDACi 1, 2, 7-20 that comprise most of the relevant literature-reported tool compounds and pharmaceutically developed clinical candidates (Supplementary Fig 3). We next conducted a high-throughput, precise profiling of HDACi potency against all Class I and II enzymes, in a miniaturized dose-ranging format (Supplementary Table 1).
- trichostatin A (chemical) down-regulates the activity of HDAC4 by chemical inhibition.
  Evidence (PMID 17868033; in vitro): Our findings suggest that hydroxamic acid-derived compounds such as TSA, NVP-LAQ824, panobinostat, ITF2357, vorinostat and belinostat act as potent pan-HDAC isoform inhibitors. A notable observation was the similarity between belinostat and vorinostat in the biochemical isoform assays; both compounds exhibit similar EC50 values in all but the HDAC8 assay.
  Evidence (PMID 20139990; in vitro): Collaboratively, we synthesized and assembled a panel of structurally-diverse small-molecule HDACi 1, 2, 7-20 that comprise most of the relevant literature-reported tool compounds and pharmaceutically developed clinical candidates (Supplementary Fig 3). We next conducted a high-throughput, precise profiling of HDACi potency against all Class I and II enzymes, in a miniaturized dose-ranging format (Supplementary Table 1).
- vorinostat (chemical) down-regulates the activity of HDAC4 by chemical inhibition.
  Evidence (PMID 17868033; in vitro): Our findings suggest that hydroxamic acid-derived compounds such as TSA, NVP-LAQ824, panobinostat, ITF2357, vorinostat and belinostat act as potent pan-HDAC isoform inhibitors. A notable observation was the similarity between belinostat and vorinostat in the biochemical isoform assays; both compounds exhibit similar EC50 values in all but the HDAC8 assay.
- AMPK (complex: PRKAB2, PRKAG1, PRKAA2, PRKAA1, PRKAG3, PRKAG2, PRKAB1) down-regulates HDAC4 by phosphorylation.
  Evidence (PMID 21565617; Homo sapiens, neuron, muscle): We show here that in liver, class iia hdacs (hdac4, 5, and 7) are phosphorylated and excluded from the nucleus by ampk family kinases.
- AURKB (Aurora kinase B) down-regulates HDAC4 by phosphorylation at Ser265 (QKVAERRsSPLLRRK).
  Evidence (PMID 22865920; Homo sapiens): We define the precise site of aurb-mediated phosphorylation as a conserved serine within the nuclear localization signals of hdac4, hdac5, and hdac9 at ser265, ser278, and ser242, respectivelyduring mitosis, aurb-mediated phosphorylation may localize class iia hdacs to a phosphorylation gradient at the spindle midzone, permitting temporal and spatial regulatory mechanisms altering hdac protein interactions
- CAMK4 (Calcium/calmodulin-dependent protein kinase type IV) down-regulates HDAC4 by phosphorylation.
  Evidence (PMID 11062529; Homo sapiens): Mckinsey et al. report that calcium/calmodulin-dependent kinase (camk), stimulates myogenesis and prevents formation of mef2/hdac complexes by inducing phosphorylation and nuclear export of hdacs 4 and 5.
- CAMK4 (Calcium/calmodulin-dependent protein kinase type IV) down-regulates the activity of HDAC4 by phosphorylation at Ser467 (RPLGRTQsAPLPQNA), Ser632 (RPLSRAQsSPASATF).
  Evidence (PMID 11470791; U2-OS cell): CaMKIV phosphorylates HDAC4 in vitro and promotes its nuclear-cytoplasmic shuttling in vivo.   Thus, CaMKIV can phosphorylate HDAC4 at Ser-467 and/or Ser-632 in vitro.   Collectively, our results suggest that CaMKIV reverses the transcriptional repression activity of HDAC4 by stimulating the mobilization of HDAC4 out of the nucleus.
- GSK3B (Glycogen synthase kinase-3 beta) down-regulates HDAC4 by phosphorylation at Ser302 (APGSGPSsPNNSSGS), Ser298 (ACSSAPGsGPSSPNN).
  Evidence (PMID 21118993; Homo sapiens): The double mutation of serines 298/302 into alanines, but also the sole mutation of serine 302, abolishes hdac4 phosphorylation by gsk3_we have shown that cells lacking gsk3_ are unable to degrade hdac4 after serum starvation
- PRKAA1 (5'-AMP-activated protein kinase catalytic subunit alpha-1) down-regulates HDAC4 by phosphorylation; acting in AMPK.
  Evidence (PMID 21565617; Homo sapiens, neuron, muscle): We show here that in liver, class iia hdacs (hdac4, 5, and 7) are phosphorylated and excluded from the nucleus by ampk family kinases.
- SIK3 (Serine/threonine-protein kinase SIK3) down-regulates the activity of HDAC4 by phosphorylation.
  Evidence (PMID 21565608; Homo sapiens): They find that SIK3 phosphorylates and inhibits HDAC4 during feeding states. They find that SIK3 phosphorylates and inhibits HDAC4 during feeding states.